HYDIN2 (Homo sapiens): relations recorded in Comparative Toxicogenomics Database

HYDIN2 is affected by aristolochic acid A [PMID 33212167].